cars2 (ZFIN:ZDB-GENE-030131-5564)
GO-CAM causal activity model. Organism: Danio rerio.

Annotated activities:
- cars2 acts causally upstream of or within gonadotrophin-releasing hormone neuronal migration to the hypothalamus [mutant phenotype: PMID 26278626]